Pathway figure: Patient-Specific Data Fusion Defines Prognostic Cancer Subtypes
Paper: Patient-Specific Data Fusion Defines Prognostic Cancer Subtypes. Yinyin Yuan, et al. PLoS Comput Biol. 2011 Oct;7(10):e1002227. PMC3197649, F6
Possible Homo sapiens genes, matched automatically to the figure's text: RIPK1, TRAF5, RUNX2, CTDSP1, CCNB1, BSG, STK24, PTMA, ZBTB16, CASP7, UBE4B, AP2A2, ATF7IP, PLEKHB2, PKD2, CAV1, ABCB11, BIRC7, ABI1, HAX1, KIAA0513, EPS15, SNAPC1, SV2A, SPRED1, KIT, WASL, KIFC3, JAK2, PLCG2, CDK5RAP2, TEK, CPXM2, PTPRA, PTPRS, RB1, DNMT3A, NEFL, PTK2B, PELP1, EPHB2, CBX1, CHD3, IMMT, DDT, IDH3B, FGF8, FBP2, FGFR2, INCA1, SMAD9, CCNA1, MNAT1, EPHA4, PRMT1, ZNF592, SDC2, TGFBR3, TP73, SNW1, RHOH, WWOX, SERPINB9, MRPL44, UNC45A, RBL2

Caption: The node color in the network modules indicates the type of alterations relative to this cluster: red - copy number gain or over-expression, green - copy number loss or under-expression. The shape of nodes indicates the type of data: square - copy number, round - expression. (c–d) KEGG pathway enrichment maps for PSDF 7 and 5 module genes. The node colors indicate the enrichment significance and the thickness of the edges indicates the amount of overlaps between pathways.
